Organism: Homo sapiens
Source: CORUM
Cell line: in vitro (Sf9 cells)
Purification: molecular sieving; x-ray crystallography
Reference: PMID 25286938

Subunits (2):
- IL18R1 (interleukin 18 receptor 1): Interleukin-18 receptor 1
- IL18 (interleukin 18): Interleukin-18

Complex: IL-18Ralpha receptor-IL-18 complex
Synonyms: Interleukin-18Ralpha receptor-interleukin-18 complex; IL18-IL18R1 complex
Functions: adaptive immune response; cytokine-mediated signaling pathway; interleukin-18-mediated signaling pathway; innate immune response; regulation of inflammatory response
Disease: IL-18 contributes to the pathogenesis of autoimmune/autoinflammatory and allergic diseases.
